# Terfenadine Drug Metabolism Action Pathway (PW144468)

Organism: Homo sapiens
Category: Drug Action

## Compounds and other labels in the diagram
Terfenadine